Candidate Homo sapiens genes, from OCR of the figure and alias matching: TTL, RET, GRAP

Caption: Examples of previously known and predicted biosynthetic pathways containing amidoligases are shown. Previously characterized reactions are glutathione biosynthesis, protein glutamylation by the TTL family and cyanophycin biosynthesis. Also shown are various predicted reactions elucidated in part or entirely in this study: 2,3 diaminobutryrate synthesis in the friulimicin biosynthesis pathway; anticapsin biosynthesis in the bacilysin biosynthesis pathway; the transpeptidase reaction catalyzed by the BtrH-like peptidase; the biosynthesis of teichuronopeptide.
Paper: Amidoligases with ATP-grasp, glutamine synthetase-like and acetyltransferase-like domains: synthesis of novel metabolites and peptide modifications of proteins. Lakshminarayan M. Iyer, et al. Mol Biosyst. ;5(12):1636-1660. PMC3268129, F1
Pathway figure: Amidoligases with ATP-grasp, glutamine synthetase-like and acetyltransferase-like domains: synthesis of novel metabolites and peptide modifications of proteins
